Deoxypumiloside <=> Camptothecin
KEGG reaction R08490

[Equation]
Deoxypumiloside <=> Camptothecin

[Compounds]
Camptothecin (C01897, C20H16N2O4)
Deoxypumiloside (C16725, C26H28N2O8)

[Substrate-product pairs]
Camptothecin / Deoxypumiloside (RC02195)

[Pathways]
Biosynthesis of various alkaloids (map00996)

[Comment]
multi-step reaction
incomplete reaction
